Relations of Homo sapiens GSTM2 in KEGG, through Pathway Commons
Pathway Commons derived these pairs by rule from the database's reactions. Any PMIDs belong to those reactions, and may not test the pair.

GSTM2 catalyses a step that follows the step catalysed by GLO1; HAGH.
GSTM2 catalyses a step that precedes the step catalysed by GLO1.